KEGG pathway: Sesquiterpenoid and triterpenoid biosynthesis

87 reactions in ModelSEED biochemistry, ordered through shared intermediates.

1. rxn00498 | farnesyl-diphosphate:farnesyl-diphosphate farnesyltransferase | 2 Farnesyldiphosphate => PPi + Presqualene diphosphate | EC 2.5.1.-, 2.5.1.103, 2.5.1.21, 2.5.1.96
2. rxn02062 | presqualene-diphosphate diphosphate-lyase (reducing, squalene-forming) | NADPH + H+ + Presqualene diphosphate => NADP + PPi + Supraene | EC 1.3.1.96, 2.5.1.21
3. rxn02063 | squalene,NADPH:oxygen oxidoreductase (2,3-epoxidizing) | NADPH + O2 + H+ + Supraene => H2O + NADP + Squalene 2,3-oxide | EC 1.14.13.132, 1.14.99.7
4. rxn04327 | (3S)-2,3-epoxy-2,3-dihydrosqualene mutase (cyclizing, lupeol-forming) | Squalene 2,3-oxide => Lupeol | EC 5.4.99.41
5. rxn01656 | 2-trans,6-trans-farnesyldiphosphate diphosphate-lyase (cyclizing, pentalenene-forming) | Farnesyldiphosphate <=> PPi + Pentalenene | EC 4.2.3.7
6. rxn16655 | pentalenene,NADPH:oxygen 13-oxidoreductase | 2 NADPH + 2 O2 + 2 H+ + Pentalenene => 3 H2O + 2 NADP + Pentalen-13-al | EC 1.14.13.133
7. rxn01657 | trans,trans-farnesyl-diphosphate diphosphate-lyase (cyclizing, trichodiene-forming) | Farnesyldiphosphate => PPi + Trichodiene | EC 4.2.3.6
8. rxn02657 | R03740 | Trichodiene => Nivalenol
9. rxn01658 | trans,trans-Farnesyl-diphosphate farnesyltransferase (bicyclizing) | Farnesyldiphosphate => PPi + Aristolochene | EC 4.2.3.9
10. rxn02692 | R03798 | Aristolochene => PR Toxin
11. rxn01661 | 2-trans,6-trans-Farnesyl-diphosphate diphosphate-lyase (cyclizing, (+)-delta-cadinene-forming) | Farnesyldiphosphate => PPi + (+)-delta-Cadinene | EC 4.2.3.13
12. rxn12055 | R08371 | 2 (+)-delta-Cadinene => Gossypol
13. rxn04379 | trans,trans-farnesyl-diphosphate diphosphate-lyase (cyclizing, vetispiradiene-forming) | Farnesyldiphosphate => PPi + Vetispiradiene | EC 4.2.3.21
14. rxn16420 | (-)-vetispiradiene,NADPH:oxygen 2alpha-oxidoreductase | NADPH + O2 + H+ + Vetispiradiene => H2O + NADP + Solavetivol | EC 1.14.13.121
15. rxn16421 | solavetivol,NADPH:oxygen 2-oxidoreductase | NADPH + O2 + H+ + Solavetivol => 2 H2O + NADP + Solavetivone | EC 1.14.13.121
16. rxn07446 | 2-trans,6-trans-farnesyl-diphosphate diphosphate-lyase (amorpha-4,11-diene-forming) | Farnesyldiphosphate => PPi + Amorpha-4,11-diene | EC 4.2.3.24
17. rxn07462 | 2-trans,6-trans-farnesyl-diphosphate diphosphate-lyase [(1E,4S,5E,7R)-germacra-1(10),5-dien-11-ol-forming] | H2O + Farnesyldiphosphate => PPi + Germacradienol | EC 4.2.3.22
18. rxn07463 | 2-trans,6-trans-farnesyl-diphosphate diphosphate-lyase [(-)-Germacrene D-forming] | Farnesyldiphosphate => PPi + (-)-Germacrene D | EC 4.2.3.75
19. rxn07464 | 2-trans,6-trans-farnesyl-diphosphate diphosphate-lyase (germacrene-A-forming) | Farnesyldiphosphate => PPi + (+)-Germacrene A | EC 4.2.3.23
20. rxn16391 | (+)-germacrene-A,NADPH:oxygen oxidoreductase (12-hydroxylating) | NADPH + O2 + H+ + (+)-Germacrene A => H2O + NADP + Germacra-1(10),4,11(13)-trien-12-ol | EC 1.14.13.123
21. rxn16390 | germacra-1(10),4,11(13)-trien-12-ol:NADP+ oxidoreductase | H2O + 2 NADP + Germacra-1(10),4,11(13)-trien-12-ol <=> 2 NADPH + 3 H+ + Germacrene A acid | EC 1.1.1.314; dG'0 -1.7 +/- 0.6 kcal/mol (eQuilibrator)
22. rxn16419 | germacra-1(10),4,11(13)-trien-12-oate,NADPH:oxygen oxidoreductase (6alpha-hydroxylating) | NADPH + O2 + 2 H+ + Germacrene A acid => 2 H2O + NADP + Costunolide | EC 1.14.13.120
23. rxn07621 | (2E,6E)-farnesyl-diphosphate diphosphate-lyase [(+)-epi-isozizaene-forming] | Farnesyldiphosphate <=> PPi + epi-Isozizaene | EC 4.2.3.37
24. rxn15821 | (+)-epi-isozizaene,NADPH:oxygen oxidoreductase (5S-hydroxylating) | NADPH + O2 + H+ + epi-Isozizaene => H2O + NADP + (5S)-Albaflavenol | EC 1.14.13.106
25. rxn15822 | (5S)-albaflavenol,NADPH:oxygen 5-oxidoreductase | NADPH + O2 + H+ + (5S)-Albaflavenol => 2 H2O + NADP + Albaflavenone | EC 1.14.13.106
26. rxn11885 | (2E,6E)-farnesyl-diphosphate diphosphate-lyase [(3S,6E)-nerolidol-forming] | H2O + Farnesyldiphosphate => PPi + Nerolidol | EC 4.2.3.48
27. rxn12056 | (2E,6E)-farnesyl-diphosphate diphosphate-lyase (alpha-humulene-forming) | Farnesyldiphosphate => PPi + Humulene | EC 4.2.3.-, 4.2.3.104
28. rxn12181 | (2E,6E)-Farnesyl-diphosphate diphosphate-lyase (gamma-humulene-forming) | Farnesyldiphosphate => PPi + gamma-Humulene | EC 4.2.3.56
29. rxn12182 | (2E,6E)-Farnesyl-diphosphate diphosphate-lyase (caryophyllene-forming) | Farnesyldiphosphate => PPi + Caryophyllene | EC 4.2.3.57
30. rxn12183 | (2E,6E)-Farnesyl-diphosphate diphosphate-lyase (longifolene-forming) | Farnesyldiphosphate <=> PPi + Longifolene | EC 4.2.3.58
31. rxn12186 | (2E,6E)-Farnesyl-diphosphate diphosphate-lyase (germacrene-B-forming) | Farnesyldiphosphate => PPi + Germacrene B | EC 4.2.3.71
32. rxn12187 | (2E,6E)-Farnesyl-diphosphate diphosphate-lyase (beta-selinene-forming) | Farnesyldiphosphate => PPi + beta-Selinene | EC 4.2.3.66
33. rxn14080 | trans,trans-Farnesyl-diphosphate diphosphohydrolase | H2O + Farnesyldiphosphate => PPi + 2-trans,6-trans-Farnesol | EC 3.1.7.6
34. rxn02337 | 2-trans,6-trans-farnesol:NADP+ 1-oxidoreductase | NADP + 2-trans,6-trans-Farnesol <=> NADPH + H+ + 2-trans,6-trans-Farnesal | EC 1.1.1.216; dG'0 6.9 +/- 0.3 kcal/mol (eQuilibrator)
35. rxn14163 | trans,trans-farnesyl-diphosphate diphosphate-lyase [cyclizing, (+)-Valencene-forming] | Farnesyldiphosphate => PPi + (+)-Valencene | EC 4.2.3.73
36. rxn14215 | (2E,6E)-farnesyl-diphosphate diphosphate-lyase [(E)-beta-farnesene-forming] | Farnesyldiphosphate => PPi + beta-Farnesene | EC 4.2.3.47
37. rxn14233 | (2E,6E)-farnesyl-diphosphate diphosphate-lyase [(E)-alpha-bisabolene-forming] | H2O + Farnesyldiphosphate => PPi + Levomenol | EC 4.2.3.38
38. rxn14294 | (2E,6E)-farnesyl-diphosphate lyase [(3E,6E)-alpha-farnesene-forming] | Farnesyldiphosphate => PPi + alpha-Farnesene | EC 4.2.3.46
39. rxn16002 | (2E,6E)-farnesyl-diphosphate diphosphate-lyase (8-epi-cedrol-forming) | H2O + Farnesyldiphosphate <=> PPi + 8-epi-Cedrol | EC 4.2.3.39
40. rxn16329 | germacradienol geosmin-lyase (acetone forming) | Acetone + Geosmin => H2O + Germacradienol | EC 4.1.99.16
41. rxn16418 | (2E,6E)-farnesyl-diphosphate diphosphate-lyase [(+)-5-epiaristolochene-forming] | Farnesyldiphosphate => PPi + 5-Epiaristolochene | EC 4.2.3.61
42. rxn16417 | 5-epiaristolochene,NADPH:oxygen oxidoreductase (1- and 3-hydroxylating) | 2 NADPH + 2 O2 + 2 H+ + 5-Epiaristolochene => 2 H2O + 2 NADP + Capsidiol | EC 1.14.13.-, 1.14.13.119
43. rxn16450 | (2Z,6Z)-farnesyl diphosphate lyase (cyclizing;(+)-alpha-santalene-forming) | (2Z,6Z)-Farnesyl diphosphate => PPi + (+)-alpha-Santalene | EC 4.2.3.50
44. rxn16456 | (2E,6E)-farnesyl-diphosphate diphosphate-lyase [(+)-alpha-barbatene-forming] | Farnesyldiphosphate <=> PPi + (+)-alpha-Barbatene | EC 4.2.3.69
45. rxn16458 | (2E,6E)-farnesyl-diphosphate diphosphate-lyase [(+)-delta-selinene-forming] | Farnesyldiphosphate => PPi + (+)-delta-Selinene | EC 4.2.3.76
46. rxn16460 | (2E,6E)-farnesyl-diphosphate diphosphate-lyase [(3R,6E)-nerolidol-forming] | H2O + Farnesyldiphosphate => PPi + (3R,6E)-Nerolidol | EC 4.2.3.49
47. rxn16461 | (2E,6E)-farnesyl-diphosphate diphosphate-lyase [(E)-gamma-bisabolene-forming] | Farnesyldiphosphate => PPi + (E)-gamma-Bisabolene | EC 4.2.3.59
48. rxn16462 | (2E,6E)-farnesyl-diphosphate diphosphate-lyase [(Z)-gamma-bisabolene-forming] | Farnesyldiphosphate => PPi + gamma-Bisabolene | EC 4.2.3.40
49. rxn16465 | (2E,6E)-farnesyl-diphosphate diphosphate-lyase [(S)-beta-bisabolene-forming] | Farnesyldiphosphate => PPi + beta-Bisabolene | EC 4.2.3.55
50. rxn16467 | (S)-beta-macrocarpene lyase (decyclizing) | beta-Bisabolene => (S)-beta-Macrocarpene | EC 5.5.1.17
51. rxn16466 | (2E,6E)-farnesyl-diphosphate diphosphate-lyase (germacrene-C-forming) | Farnesyldiphosphate => PPi + Germacrene C | EC 4.2.3.60
52. rxn16468 | (2E,6E)-farnesyl-diphosphate diphosphate-lyase (cis-muuroladiene-forming) | Farnesyldiphosphate => PPi + cis-Muurola-3,5-diene | EC 4.2.3.67
53. rxn16471 | (2E,6E)-farnesyl-diphosphate diphosphate-lyase (patchoulol-forming) | H2O + Farnesyldiphosphate <=> PPi + Patchoulol | EC 4.2.3.70
54. rxn16724 | (2E,6E)-farnesyl-diphosphate diphosphate-lyase (7-epi-alpha-selinene-forming) | Farnesyldiphosphate => PPi + 7-epi-alpha-Selinene | EC 4.2.3.86
55. rxn16727 | (2E,6E)-farnesyl-diphosphate diphosphate-lyase [cyclizing, (+)-beta-caryophyllene-forming] | Farnesyldiphosphate => PPi + (+)-beta-Caryophyllene | EC 4.2.3.89
56. rxn16676 | (+)-beta-caryophyllene hydrolase [cyclizing, (+)-caryolan-1-ol-forming] | H2O + (+)-beta-Caryophyllene <=> (+)-Caryolan-1-ol | EC 3.7.1.15, 4.2.1.138
57. rxn16728 | (2E,6E)-farnesyl-diphosphate diphosphate-lyase (cyclizing, 5-epi-alpha-selinene-forming) | Farnesyldiphosphate => PPi + 5-epi-alpha-Selinene | EC 4.2.3.90
58. rxn16734 | (2E,6E)-farnesyl-diphosphate diphosphate-lyase (cyclizing, avermitilol-forming) | H2O + Farnesyldiphosphate => PPi + Avermitilol | EC 4.2.3.96
59. rxn24911 | thujopsene synthase | Farnesyldiphosphate <=> PPi + (+)-thujopsene | EC 4.2.3.79
60. rxn24915 | beta-chamigrene synthase | Farnesyldiphosphate => PPi + (+)-beta-Chamigrene | EC 4.2.3.78
61. rxn39895 | (2E,6E)-farnesyl-diphosphate diphosphate-lyase [(E)-alpha-bisabolene-forming] | Farnesyldiphosphate => PPi + (E)-alpha-Bisabolene | EC 4.2.3.38
62. rxn40119 | (2E,6E)-farnesyl-diphosphate diphosphate-lyase (cyclizing, (E)-2-epi-beta-caryophyllene-forming) | Farnesyldiphosphate => PPi + (E)-2-epi-beta-Caryophyllene | EC 4.2.3.137
63. rxn02064 | squalene hydro-lyase (tetrahymanol forming) | H2O + Supraene => Tetrahymanol | EC 4.2.1.123
64. rxn02338 | 2-trans,6-trans-Farnesol 2-cis-trans-isomerase | 2-trans,6-trans-Farnesol <=> 2-cis,6-trans-Farnesol | EC 5.2.1.9; dG'0 0.0 +/- 0.0 kcal/mol (eQuilibrator)
65. rxn04330 | (3S)-2,3-epoxy-2,3-dihydrosqualene mutase (cyclizing, beta-amyrin-forming) | Squalene 2,3-oxide => beta-Amyrin | EC 5.4.99.39
66. rxn16446 | beta-amyrin,AH2:oxygen oxidoreductase (24-hydroxylating) | O2 + beta-Amyrin + AH2 <=> H2O + A + 24-Hydroxy-beta-amyrin | EC 1.14.99.43
67. rxn04332 | (3S)-2,3-epoxy-2,3-dihydrosqualene mutase (cyclizing, alpha-amyrin-forming) | Squalene 2,3-oxide => alpha-Amyrin | EC 5.4.99.40
68. rxn05070 | squalene mutase (cyclizing) | Supraene => Diploptene | EC 5.4.99.17
69. rxn05071 | squalene mutase (cyclizing) | H2O + Supraene => 22-Hopanol | EC 4.2.1.129
70. rxn15823 | (+)-epi-isozizaene,NADPH:oxygen oxidoreductase (5R-hydroxylating) | NADPH + O2 + H+ + epi-Isozizaene => H2O + NADP + (5R)-Albaflavenol | EC 1.14.13.106
71. rxn15824 | (5R)-albaflavenol,NADPH:oxygen 5-oxidoreductase | NADPH + O2 + H+ + (5R)-Albaflavenol => 2 H2O + NADP + Albaflavenone | EC 1.14.13.106
72. rxn16318 | (S)-2,3-epoxysqualene mutase (cyclizing, taraxerol-forming) | Squalene 2,3-oxide => Taraxerol | EC 5.4.99.35
73. rxn16534 | (S)-2,3-epoxysqualene mutase (cyclizing, cucurbitadienol-forming) | Squalene 2,3-oxide => Cucurbitadienol | EC 5.4.99.33
74. rxn16535 | (S)-2,3-epoxysqualene mutase [cyclizing, (17Z)-protosta-17(20),24-dien-3beta-ol-forming] | Squalene 2,3-oxide => (17Z)-Protosta-17(20),24-dien-3beta-ol | EC 5.4.99.32
75. rxn16546 | (S)-squalene-2,3-epoxide hydro-lyase (arabidiol forming) | H2O + Squalene 2,3-oxide => Arabidiol | EC 4.2.1.124
76. rxn16547 | (S)-squalene-2,3-epoxide hydro-lyase (dammarenediol-II forming) | H2O + Squalene 2,3-oxide => Dammarenediol II | EC 4.2.1.125
77. rxn16555 | (S)-2,3-epoxysqualene mutase (cyclizing, thalianol-forming) | Squalene 2,3-oxide => Thalianol | EC 5.4.99.31
78. rxn16556 | (S)-2,3-epoxysqualene mutase (cyclizing, germanicol-forming) | Squalene 2,3-oxide => Germanicol | EC 5.4.99.34
79. rxn16557 | (S)-2,3-epoxysqualene mutase (cyclizing, isomultiflorenol-forming) | Squalene 2,3-oxide => Isomultiflorenol | EC 5.4.99.36
80. rxn16558 | squalene mutase (cyclizing, dammara-20,24-diene-forming) | Supraene => Dammara-20,24-diene | EC 5.4.99.37
81. rxn16559 | (3S)-2,3-epoxy-2,3-dihydrosqualene mutase (cyclizing, camelliol-C-forming) | Squalene 2,3-oxide => Camelliol C | EC 5.4.99.38
82. rxn16591 | (3S)-2,3-epoxy-2,3-dihydrosqualene hydro-lyase (lupan-3beta,20-diol forming) | H2O + Squalene 2,3-oxide => Lupan-3beta,20-diol | EC 4.2.1.128
83. rxn16750 | (3S)-2,3-epoxy-2,3-dihydrosqualene mutase (cyclizing, alpha-seco-amyrin-forming) | Squalene 2,3-oxide => alpha-seco-Amyrin | EC 5.4.99.52
84. rxn16751 | (3S)-2,3-epoxy-2,3-dihydrosqualene mutase (cyclizing, marneral-forming) | Squalene 2,3-oxide => Marneral | EC 5.4.99.53
85. rxn16752 | (3S)-2,3-epoxy-2,3-dihydrosqualene mutase (cyclizing, beta-seco-amyrin-forming) | Squalene 2,3-oxide => beta-seco-Amyrin | EC 5.4.99.54
86. rxn16754 | (3S)-2,3-epoxy-2,3-dihydrosqualene mutase (cyclizing, tirucalla-7,24-dien-3beta-ol-forming) | Squalene 2,3-oxide => Tirucalla-7,24-dien-3beta-ol | EC 5.4.99.56
87. rxn16755 | (3S)-2,3-epoxy-2,3-dihydrosqualene mutase (cyclizing, baruol-forming) | Squalene 2,3-oxide => Baruol | EC 5.4.99.57